CAMLG: pathway-derived functional interactions
Reactome functional interaction network. Organism: Homo sapiens.

CAMLG is acted on by [expression control] EP300.
CAMLG is functionally linked, without direction, to [same complex, shared input] ALDH3A2, CYB5A, EMD, GET3, HMOX1, OTOF, SEC61B, SEC61G, SERP1, STX1A, STX5, UBE2J2, VAMP2, VAPA.
CAMLG is functionally linked, without direction, to [same complex] GET1.